Ap4b1 (MGI:MGI:1337130)
Organism: Mus musculus
Type: Gene Ontology causal activity model

Annotated activities:
- Ap4b1 acts causally upstream of or within vesicle-mediated transport [author statement supported by traceable reference: PMID 9714600]
- Ap4b1 acts causally upstream of or within intracellular protein transport [author statement supported by traceable reference: PMID 10436028]
Other statements:
- Ap4b1 (located in trans-Golgi network) [author statement supported by traceable reference: PMID 9714600]